MBOAT7: innate immunity interactions
Curated in InnateDB. Organism: Homo sapiens.

Complex of 22 interactors (physical association). anti tag coimmunoprecipitation, epithelial cell, embryonic kidney cell line, PMID 21903422
Complex of 28 interactors (physical association). anti tag coimmunoprecipitation, epithelial cell, embryonic kidney cell line, PMID 21903422